Parabens
organism not stated, Comparative Toxicogenomics Database, MeSH D010226

Interactions in context:
- Parabens binds to and results in decreased activity of AR protein (PMID 24055644)
